Kinase inhibition in autoimmunity and inflammation
Kinase inhibition in autoimmunity and inflammation. Ali A. Zarrin, et al. Nat Rev Drug Discov. 2020 Oct 19 :1-25. PMC7569567, F2

The binding of extracellular ligands leads to pathway activation via changes to the receptors that permit trans-phosphorylation of associated Janus-associated kinases (JAKs). Activated JAKs then phosphorylate both the receptor and cognate signal transducer and activator of transcription (STAT) proteins. Activated and dimerized STATs then enter the nucleus to bind to transcriptional regulatory sites of target genes. Receptors that use JAK2 and JAK3, JAK3 alone, tyrosine kinase 2 (TYK2) alone or JAK3 and TYK2 have not been described. EPO, erythropoietin; GH, growth hormone; GM-CSF, granulocyte–macrophage colony-stimulating factor; LIF, leukaemia inhibitory factor; OSM, oncostatin M; P, phosphorus; TPO, thrombopoietin; TSLP, thymic stromal lymphopoietin.

Automatic matches of the figure's words to Homo sapiens gene names (unchecked): IFNG, IL24, IL19, EPO, TPO, LIF, TSLP, OSM, JAK3, TYK2, JAK2, STAT6, STAT3, STAT4, STAT1, STAT2
